SynGO synapse annotation of AP2B1
GO-CAM causal activity model. Organism: Homo sapiens.
Rationale: Please note, this was a rat AP-2 beta2 peptide injected into a squid giant synapse. From the results, "The ability of the AP peptides to inhibit synaptic transmission is consistent with these peptides blocking clathrin-mediated endocytosis in the nerve terminal. We next examined this possibility more directly by examining the ultrastructure of squid presynaptic terminals that were injected with AP2 pep. If AP2 pep inhibits clathrin assemblyin vivo, then this peptide should deplete the nerve terminal of both synaptic vesicles and coated vesicles. Further, the accumulation of vesicular membrane should cause a proportionate increase in the area of the presynaptic plasma membrane (Heuser and Reese, 1973; Morgan et al., 1999). To test these predictions, we injected AP2 pep until synaptic transmission was inhibited by >90%". This was followed by ... electron microscopy. In comparison to controls, terminals injected with AP2 pep were depleted of synaptic vesicles and coated vesicles (Fig.8). We quantified the spatial distribution of synaptic vesicles ...... When normalized to the distribution of vesicles in the control terminals, the AP2 peptide caused a 23% reduction in the docked synaptic vesicles within 50 nm of the active zone and a 66% depletion of vesicles farther away (Fig.9 B). This yielded a 62% overall loss of synaptic vesicles in the AP2 peptide-injected terminals (Fig. 9 C;p < 0.01, Student's t test). We also measured the number of coated vesicles and found that these were depleted by 95%, even more extensively than the synaptic vesicles (Fig. 9 D; p < 0.01, Student's ttest). The two terminals injected with AP2 pep also had a larger plasma membrane area than the control terminals (Fig. 9 E). This increase was attributable to the trapping of synaptic vesicle membrane in the plasma membrane, because the gain in plasma membrane area was very similar to the reduction in synaptic vesicle membrane area (Fig.9 E).... In summary, these results are consistent with AP2 pep blocking synaptic vesicle endocytosis at the clathrin assembly step and provide the final evidence that DLLs are functional clathrin assembly motifs".. Experimental description: From the methods section, "Inhibitory peptides were designed from mouse AP180 and rat AP-2 (β2; see Table1 for amino acid sequences)". 1/2/2018 Pim - Accession number retrieved via BLAST search of dom.neg. peptide (QGDLLGDLLNLDLGPPVNVPQ) - Peptide matches a single reviewed sequence of human species.

Annotated activities:
1. activity of AP2B1 [PMID 11102472]
   part of: synaptic vesicle endocytosis [PMID 11102472]

Gene products: AP2B1